MNXR202624: reaction in the MetaNetX namespace

Reaction: hexadecanoyl-CoA + 2-(9Z-octadecenoyl)-glycerol = 1-hexadecanoyl-2-(9Z-octadecenoyl)-glycerol + CoA
Mass and charge balanced.
Compounds:
- hexadecanoyl-CoA (MNXM1106160; chebi:57379), C37H62N7O17P3S, charge -4, SMILES CCCCCCCCCCCCCCCC(=O)SCCNC(=O)CCNC(=O)[C@H](O)C(C)(C)COP(=O)([O-])OP(=O)([O-])OC[C@H]1O[C@@H](N2C=NC3=C2N=CN=C3N)[C@H](O)[C@@H]1OP(=O)([O-])[O-]
- 2-(9Z-octadecenoyl)-glycerol (MNXM12267; chebi:73990), C21H40O4, charge 0, SMILES CCCCCCCC/C=C\CCCCCCCC(=O)OC(CO)CO
- 1-hexadecanoyl-2-(9Z-octadecenoyl)-glycerol (MNXM1368173; chebi:75585), C37H70O5, charge 0, SMILES CCCCCCCC/C=C\CCCCCCCC(=O)OC(CO)COC(=O)CCCCCCCCCCCCCCC
- CoA (MNXM727276; chebi:57287), C21H32N7O16P3S, charge -4, SMILES CC(C)(COP(=O)([O-])OP(=O)([O-])OC[C@H]1O[C@@H](N2C=NC3=C2N=CN=C3N)[C@H](O)[C@@H]1OP(=O)([O-])[O-])[C@@H](O)C(=O)NCCC(=O)NCCS

The same reaction in each source database:
- Rhea 77283: 2-(9Z-octadecenoyl)-glycerol + hexadecanoyl-CoA = 1-hexadecanoyl-2-(9Z-octadecenoyl)-glycerol + CoA
